SynGO synapse annotation of Syt1
GO-CAM causal activity model. Organism: Rattus norvegicus.
Rationale: Figure 1D: Quantitative analysis of synaptotagmin 1 immunogold labeling over presynaptic terminal cytoplasm at synapses in the hippocampus of synaptotagmin 1 KO and WT mice. Figure 2A: Ultrastructural examination by immunogold EM show SYT1 localization to the presynaptic cytosol, presynaptic active zone, PSD, postsynaptic cytosol and the postsynaptic membrane (quantified in figure 3) Figure 2B: Ultrastructural examination by immunogold EM shows association of SYT1 to postsynaptic vesicles. Figure 2D-I: confirmation of postsynaptic localization of SYT1 with IF on dissociated hippocampal culture, co-staining with PSD95.. Experimental description: From M&M: "Anti-synaptotagmin 1 was raised in rabbit and used at for electron microscopy, light microscopy and immunofluorescence. Anti-synaptotagmin 1 (Millipore, MA, Cat#AB5600) was used for EM." Antibody specificity control shown in Figure 1.
Gene products: Syt1

Annotated activities:
1. activity of Syt1 [PMID 28686803]
   occurs in: postsynaptic density (part of hippocampal formation) [PMID 28686803]